Organism: Desulfovibrio piger ATCC 29098
Source: RegPrecise 3
Regulator type: RNA regulatory element
Size: 7 genes in 3 operons
Method: comparative genomics reconstruction; positions are relative to the first gene's start codon

Regulated operons:
- nrdD-DESPIG_00247-nrdG. Element: CATCTTGAGCGGGCA... at -330 (score 71.6). Genes: nrdD (DESPIG_00246): Ribonucleotide reductase of class III (anaerobic), large subunit (EC 1.17.4.2); DESPIG_00247: Hypothetical protein; nrdG (DESPIG_00248): Ribonucleotide reductase of class III (anaerobic), activating protein (EC 1.97.1.4).
- cbiK2. Element: CCCAAACCGTTTCTG... at -220 (score 47.8). Genes: cbiK2 (DESPIG_01756): Sirohydrochlorin cobaltochelatase CbiK (EC 4.99.1.3).
- btuC-btuD-btuF. Element: TAGAGTAGCGCGTCC... at -106 (score 83.1). Genes: btuC (DESPIG_00414): Vitamin B12 ABC transporter, permease component BtuC; btuD (DESPIG_00415): Vitamin B12 ABC transporter, ATPase component BtuD; btuF (DESPIG_00416): Vitamin B12 ABC transporter, B12-binding component BtuF.

Regulon: Cobalamin regulon
Biological process: Cobalamin biosynthesis
Effector: Adenosylcobalamin
Regulator family: RF00174
Regulog: Cobalamin - Desulfovibrionales
